ITP + 2 H2O = IMP + 2 phosphate + 2 H(+)
Rhea reaction RHEA:77735

Left side:
- ITP [ITP(4−)]: CHEBI:61402; formula C10H11N4O14P3, charge -4; SMILES O=c1[nH]cnc2c1ncn2[C@@H]1O[C@H](COP(=O)([O-])OP(=O)([O-])OP(=O)([O-])[O-])[C@@H](O)[C@H]1O
- 2 x H2O [water]: CHEBI:15377; formula H2O, charge 0; SMILES O
Right side:
- IMP [IMP(2−)]: CHEBI:58053; formula C10H11N4O8P, charge -2; SMILES O=c1[nH]cnc2c1ncn2[C@@H]1O[C@H](COP(=O)([O-])[O-])[C@@H](O)[C@H]1O
- 2 x phosphate [hydrogenphosphate]: CHEBI:43474; formula HO4P, charge -2; SMILES O=P([O-])([O-])O
- 2 x H(+) [hydron]: CHEBI:15378; formula H, charge 1; SMILES [H+]
Reaction SMILES (left to right): O=C1NC=NC2=C1N=CN2[C@@H]1O[C@H](COP(=O)([O-])OP(=O)([O-])OP(=O)([O-])[O-])[C@@H](O)[C@H]1O.[H]O[H].[H]O[H]>>O=C1NC=NC2=C1N=CN2[C@@H]1O[C@H](COP(=O)([O-])[O-])[C@@H](O)[C@H]1O.O=P([O-])([O-])O.O=P([O-])([O-])O.[H+].[H+]
Status: approved, chemically balanced.
Gene Ontology function: GO:0004050 apyrase activity
Comment: Multi-step reaction: RHEA:28330 and RHEA:35207.
Specific form of: a ribonucleoside 5'-triphosphate + 2 H2O = a ribonucleoside 5'-phosphate + 2 phosphate + 2 H(+) (RHEA:36795)

Enzymes curated in Swiss-Prot (10 proteins, 6 organisms):
- Homo sapiens (Human): ENTPD3, Ectonucleoside triphosphate diphosphohydrolase 3 (O75355; physiological direction left-to-right; experimental; PMID:10231536, PMID:11300774); ENTPD1, Ectonucleoside triphosphate diphosphohydrolase 1 (P49961; physiological direction left-to-right; experimental; PMID:8529670); ENTPD2, Ectonucleoside triphosphate diphosphohydrolase 2 (Q9Y5L3; physiological direction left-to-right; experimental; PMID:10510450)
- Rattus norvegicus (Rat): Entpd2, Ectonucleoside triphosphate diphosphohydrolase 2 (O35795; physiological direction left-to-right; experimental; PMID:10231370, PMID:15362980); Entpd1, Ectonucleoside triphosphate diphosphohydrolase 1 (P97687; physiological direction left-to-right; experimental; PMID:22100451)
- Bos taurus (Bovine): ENTPD1, Ectonucleoside triphosphate diphosphohydrolase 1 (O18956; physiological direction left-to-right; by similarity)
- Gallus gallus (Chicken): ENTPD2, Ectonucleoside triphosphate diphosphohydrolase 2 (P79784; physiological direction left-to-right; by similarity)
- Mus musculus (Mouse): Entpd2, Ectonucleoside triphosphate diphosphohydrolase 2 (O55026; physiological direction left-to-right; by similarity); Entpd1, Ectonucleoside triphosphate diphosphohydrolase 1 (P55772; physiological direction left-to-right; by similarity)
- Sus scrofa (Pig): ENTPD1, Ectonucleoside triphosphate diphosphohydrolase 1 (Q9MYU4; physiological direction left-to-right; by similarity)

Literature: PMID:8529670
